Possible Homo sapiens genes, matched automatically to the figure's text: IGF1, IL17RC, CXCL1, CCL20, TRAF6

Caption: Illustration of the proposed crosstalk between insulin/IGF1 and IL-17 signaling pathways. IL-17 acts through the IL-17RA:IL-17RC receptor complex to activate Act1–TRAF6–TAK1–IKK signaling cascade, thus activating NF-κB transcription factor and subsequently activating C/EBPβ transcription factors. NF-κB and C/EBPβ transcription factors are required for initiation of transcription of the downstream target genes such as IL-6, Cxcl1, and Ccl20. Insulin and IGF1 bind to their receptors and activate PI3K/Akt pathway; Akt phosphorylates GSK3B at serine 9 and GSK3A at serine 21 to inhibit GSK3 activity; GSK3 phosphorylates C/EBPβ at threonine 179 after a priming phosphorylation at threonine 188 by ERK1/2, thus inhibiting C/EBPβ’s transcription function. Therefore, insulin/IGF1 signaling is linked with IL-17 signaling by GSK3 and C/EBPβ. AZD5363 inhibits Akt activation, thus enhancing GSK3 activity and subsequently diminishing IL-17-induced gene expression by inhibiting C/EBPβ function.
Paper: AZD5363 Inhibits Inflammatory Synergy between Interleukin-17 and Insulin/Insulin-Like Growth Factor 1. Chong Chen, et al. Front Oncol. 2014;4:343. PMC4249256, F5
Pathway figure: Illustration of the proposed crosstalk between insulin/IGF1 and IL-17 signaling pathways
